Organism: Escherichia coli (strain ATCC 8739 / DSM 1576 / NBRC 3972 / NCIMB 8545 / WDCM 00012 / Crooks)

Member: Fructose-1,6-bisphosphatase class 1, gene fbp (EcolC_3779), UniProt B1ISX3, EC 3.1.3.11
  beta-D-fructose 1,6-bisphosphate + H2O = beta-D-fructose 6-phosphate + phosphate [RHEA:11064]
  Cofactors: Mg(2+)
  Location: Cytoplasm
  Evidence for the pathway: by sequence model
Member: Phosphoenolpyruvate carboxykinase (ATP), gene pckA (EcolC_0310), UniProt B1IP62, EC 4.1.1.49
  oxaloacetate + ATP = phosphoenolpyruvate + ADP + CO2 [RHEA:18617]
  Cofactors: Mn(2+)
  Location: Cytoplasm
  Evidence for the pathway: by sequence model
Member: Glucose-6-phosphate isomerase, gene pgi (EcolC_4005), UniProt B1IUM7, EC 5.3.1.9
  alpha-D-glucose 6-phosphate = beta-D-fructose 6-phosphate [RHEA:11816]
  Location: Cytoplasm
  Function: Catalyzes the reversible isomerization of glucose-6-phosphate to fructose-6-phosphate.
  Evidence for the pathway: by sequence model
Member: Triosephosphate isomerase, gene tpiA (EcolC_4099), UniProt B1IVG0, EC 5.3.1.1
  D-glyceraldehyde 3-phosphate = dihydroxyacetone phosphate [RHEA:18585]
  Location: Cytoplasm
  Evidence for the pathway: by sequence model

Pathway: gluconeogenesis (carbohydrate biosynthesis) in Escherichia coli (strain ATCC 8739 / DSM 1576 / NBRC 3972 / NCIMB 8545 / WDCM 00012 / Crooks).
